Organism: Homo sapiens
Assembly: Heterodimer

Components:
- ITGB1 (Integrin beta-1, UniProt P05556), 1 copy
- ITGA8 (Integrin alpha-8, UniProt P53708), 1 copy

Reactome: R-HSA-216012
hu.MAP: huMAP3_00444.1, huMAP3_05466.1, huMAP3_06815.1, huMAP3_05336.1
Evidence: biological system reconstruction evidence based on inference from background scientific knowledge used in manual assertion (ECO:0005547)
References: PMID 19693543, PMID 12297042

Complex: Integrin alpha8-beta1 complex
Complex Portal accession: CPX-1815
Also called: α8β1 integrin complex; alpha-8/beta-1 integrin complex

Cell adhesion, bi-directional signaling receptor which functions as a link between the extra-cellular matrix and the cytoskeleton. Functions in the genesis of kidney and probably of other organs by regulating the recruitment of mesenchymal cells into epithelial structures. Recognizes the sequence R-G-D in a wide array of ligands including Tenascin, Fibronectin, Osteopontin, Transforming growth factor beta-1, Transforming growth factor beta-3 and Vitronectin. Nephronectin is probably its functional ligand in kidney genesis. Neuronal receptor for Tenascin, it mediates cell-cell interactions and regulates neurite outgrowth of sensory and motor neurons.

Properties: Heterodimer of an alpha and a beta subunit. The alpha subunit is composed of an heavy and a light chain linked by a disulfide bond. The ligand-binding site forms in a region at the intersection of the integrin alpha-chain beta-propeller and the betaI domain, with the alpha chain being central in determining ligand specificity.

Gene Ontology: integrin-mediated signaling pathway (GO:0007229); cell-matrix adhesion (GO:0007160); kidney development (GO:0001822); alpha8-beta1 integrin complex (GO:0034678); transmembrane signaling receptor activity (GO:0004888)